Reaction catalysed:
- cyanurate + H2O = 1-carboxybiuret + H(+)
Rhea reactions: cyanurate + H2O = 1-carboxybiuret + H(+) (RHEA:70363)
Pathways recorded on its proteins:
- Xenobiotic degradation; atrazine degradation; biuret from cyanurate (14)

Swiss-Prot proteins (14 in 14 organisms):
- Azorhizobium caulinodans (strain ATCC 43989 / DSM 5975 / JCM 20966 / LMG 6465 / NBRC 14845 / NCIMB 13405 / ORS 571): AZC_3892 (A8IKD2)
- Bradyrhizobium diazoefficiens (strain JCM 10833 / BCRC 13528 / IAM 13628 / NBRC 14792 / USDA 110): blr7281 (Q89E06)
- Bradyrhizobium sp. (strain ORS 375): BRAO375_2640015 (H0SH23)
- Ectopseudomonas oleovorans (strain CECT 5344) (Pseudomonas pseudoalcaligenes): BN5_3198 (W6RJ11)
- Enterobacter cloacae: trzD (P0A3V4)
- Methylobacterium sp. (strain 4-46): M446_3816 (B0UET5)
- Moorella thermoacetica (strain ATCC 39073 / JCM 9320): Moth_2120 (Q2RGM7)
- Pseudomonas sp: trzD (P0A3V5)
- Pseudomonas sp. (strain ADP): atzD (P58329)
- Pseudonocardia dioxanivorans (strain ATCC 55486 / DSM 44775 / JCM 13855 / CB1190): Psed_3188 (F4CUJ4)
- Rhizobium johnstonii (strain DSM 114642 / LMG 32736 / 3841) (Rhizobium leguminosarum bv. viciae): pRL100353 (Q1M7F3)
- Rhizobium leguminosarum bv. trifolii (strain WSM1325): Rleg_6452 (C6BAU4)
- Rhodococcus sp: H8ZKW0
- Sarocladium sp: U3N9N6

This is EC 3.5.2.15, cyanuric acid amidohydrolase.
Class: Hydrolases (EC 3.-.-.-) > Acting on carbon-nitrogen bonds, other than peptide bonds (EC 3.5.-.-) > In cyclic amides (EC 3.5.2.-)
Comments:
- The enzyme catalyzes the ring cleavage of cyanuric acid, an intermediate in the degradation of s-triazide herbicides such as atrazine [2-chloro-4-(ethylamino)-6-(isopropylamino)-1,3,5-triazine].
- The enzyme is highly specific for cyanuric acid.
- The product was initially thought to be bioret, but was later shown to be 1-carboxybioret.
